EC 2.7.7.59: [protein-PII] uridylyltransferase (BRENDA) (part 1 of 2)

Atkinson, M.R.; Kamberov, E.S.; Weiss, R.L.; Ninfa, A.J. Reversible uridylylation of the Escherichia coli PII signal transduction protein regulates its ability to stimulate the dephosphorylation of the transcription factor nitrogen regulator I (NRI or NtrC) (1994), J. Biol. Chem., 269, 28288-28293.
Organisms: Escherichia coli
Natural substrates and products: UTP + [protein-PII] <=> diphosphate + uridylyl-[protein-PII] (the enzyme is regulated by Gln and controls the activity of PII signal transduction protein)
Substrates and products: UTP + [protein-PII] <=> diphosphate + uridylyl-[protein-PII]
Metals and ions: Mn2+ (supports activity)
pH optimum: 7.5 (assay at)
Temperature optimum: 37 °C (assay at)

Mura, U.; Ceccherelli, M.; Gini, S. Growth conditions and inactivation of the uridylation cycle of the glutamine synthetase regulatory system in permeabilized cells of E. coli (1982), Boll. Soc. Ital. Biol. Sper., 58, 1152-1157.
Organisms: Escherichia coli
Natural substrates and products: UTP + [protein-PII] -> diphosphate + uridylyl-[protein-PII] (the enzyme is regulated by Gln and controls the activity of PII signal transduction protein); UTP + [protein-PII] -> diphosphate + uridylyl-[protein-PII] (enzyme regulates the adenylyltransferase, which itself regulates the glutamine synthetase by adenylylation and deadenylylation, via protein PII uridylylation and deuridylylation)
Substrates and products: UTP + [protein-PII] -> diphosphate + uridylyl-[protein-PII]

Garcia, E.; Rhee, S.G. Cascade control of Escherichia coli glutamine synthetase (1983), J. Biol. Chem., 258, 2246-2253.
Organisms: Escherichia coli
Protein: gene glnD
Natural substrates and products: UTP + [protein-PII] <=> diphosphate + uridylyl-[protein-PII] (the enzyme is regulated by Gln and controls the activity of PII signal transduction protein)
Substrates and products: UTP + [protein-PII] <=> diphosphate + uridylyl-[protein-PII]
Inhibitors (-): CMP (inhibits uridylyl removing activity)
Subunits: dimer (2 * 94000, the enzyme is detected as monomeric, dimeric and hexameric form, HPLC after equilibration with SDS); hexamer (6 * 94000, the enzyme is detected as monomeric, dimeric and hexameric form, HPLC after equilibration with SDS); monomer (1 * 94000, the enzyme is detected as monomeric, dimeric and hexameric form, HPLC after equilibration with SDS)
Molecular weight: 94000 Da (monomeric enzyme form, HPLC gel filtration); 186000 Da (dimeric enzyme form, HPLC gel filtration); 550000 Da (hexameric form, HPLC gel filtration)
Stability: freezing and thawing of the purified enzyme results in 35-50% loss of activity; purification drastically reduces enzyme stability
Storage: -70°C, several months without loss of activity; 4°C, purified enzyme, in presence of ATP and 0.2 M KCl, 10 h, loss of 15-20% activity compared to storage conditions at -5°C
Cloning: gene glnD, overexpression from plasmid in an Escherichia coli strain
Purification: 1720fold to homogeneity from recombinant overexpressing strain

Jaggi, R.; Ybarlucea, W.; Cheah, E.; Carr, P.D.; Edwards, K.J.; Ollis, D.L.; Vasudevan, S.G. The role of the T-loop of the signal transducing protein PII from Escherichia coli (1996), FEBS Lett., 391, 223-228.
Organisms: Escherichia coli
Natural substrates and products: UTP + [protein-PII] -> diphosphate + uridylyl-[protein-PII]
Substrates and products: UTP + [protein-PII] -> diphosphate + uridylyl-[protein-PII] (mutants Y51F and Y51S are no substrates, Y46F is a poor substrate, structure analysis of the crystallized protein PII variants); UTP + [protein-PII] -> diphosphate + uridylyl-[protein-PII] (Tyr51 is the site of uridylation)

Rhee, S.G.; Huang, C.Y.; Chock, P.B.; Stadtman, E.R. New methods for the colorimetric assay of PIII regulatory protein, uridylyltransferase, and uridylyl-removing enzyme in glutamine synthetase cascade (1978), Anal. Biochem., 90, 752-766.
Organisms: Salmonella enterica subsp. enterica serovar Typhimurium
Natural substrates and products: UTP + [protein-PII] -> diphosphate + uridylyl-[protein-PII]
pH optimum: 8 (forward reaction, assay at); 8.5 (reverse reaction, assay at)
Temperature optimum: 26 °C (assay at)

Edwards, R.; Merrick, M. The role of uridylyltransferase in the control of Klebsiella pneumoniae nif gene regulation (1995), Mol. Gen. Genet., 247, 189-198.
Organisms: Klebsiella pneumoniae
Protein: gene glnD
Natural substrates and products: schematic regulation model; UTP + [protein-PII] -> diphosphate + uridylyl-[protein-PII] (the enzyme is required for derepression of ntr-regulated promoters such as glnAp2 and pnifL, but is not involved in the nif-specific response to changes in nitrogen status mediated by the nifL products); UTP + [protein-PII] -> diphosphate + uridylyl-[protein-PII] (the enzyme acts as the primary nitrogen sensor in the nitrogen regulation system)
Substrates and products: UTP + [protein-PII] -> diphosphate + uridylyl-[protein-PII]
Variants: construction of several chromosomal glnD mutants, phenotype studies
Temperature optimum: 30 °C (assay at)
Cloning: DNA sequence determination and analysis, overexpression in Escherichia coli strain JM109

Johansson, M.; Nordlund, S. Uridylylation of the PII protein in the photosynthetic bacterium Phodospirillum rubrum (1997), J. Bacteriol., 179, 4190-4194.
Organisms: Rhodospirillum rubrum
Natural substrates and products: UTP + [protein-PII] -> diphosphate + uridylyl-[protein-PII]

Jiang, P.; Peliska, J.A.; Ninfa, A.J. Reconstitution of the signal-transduction bicyclic cascade responsible for the regulation of ntr gene transcription in Escherichia coli (1998), Biochemistry, 37, 12795-12801.
Organisms: Escherichia coli
Natural substrates and products: schematic regulation model; UTP + [protein-PII] -> diphosphate + uridylyl-[protein-PII] (nitrogen-regulation of gene transcription results from the regulation of the phosphorylation state of the enhancer-binding transcription factor NRI. Phosphorylation of NRI is regulated by a bicyclic cascade system containing four regulatory proteins, one of which is EC 2.7.7.59)
Substrates and products: UTP + [protein-PII] -> diphosphate + uridylyl-[protein-PII]

Francis, S.H.; Engleman, E.G. Cascade control of E. coli glutamine synthetase. I. Studies on the uridylyl transferase and uridylyl removing enzyme(s) from E. coli (1978), Arch. Biochem. Biophys., 191, 590-601.
Organisms: Escherichia coli
Natural substrates and products: UTP + [protein-PII] -> diphosphate + uridylyl-[protein-PII]
Metals and ions: Mn2+
Inhibitors (-): Cd2+ (inhibits uridylyl removing activity); CMP (inhibits uridylyl removing activity); Co2+ (inhibits uridylyl removing activity); Cu2+ (inhibits uridylyl removing activity); Endogenous inhibitor (of MW greater than 100000); IMP (inhibits uridylyl removing activity); iodoacetamide; iodoacetate; no inhibition of uridylyl removing activity by Ba2+, Ca2+, and Mg2+ at 1 mM; Ni2+ (inhibits uridylyl removing activity); PCMB (inactivation); TMP (inhibits uridylyl removing activity); UMP (inhibits uridylyl removing activity); Zn2+ (inhibits uridylyl removing activity)
Molecular weight: 140000 Da (gel filtration)
pH optimum: 7.6 (uridylyltransferase activity); 8.6 (uridylyl-removing activity)
Temperature optimum: 37 °C (assay at)
Purification: partial

Engleman, E.G.; Francis, S.H. Cascade control of E. coli glutamine synthetase. II. Metabolite regulation of the enzymes in the cascade (1978), Arch. Biochem. Biophys., 191, 602-612.
Organisms: Escherichia coli
Natural substrates and products: UTP + [protein-PII] <=> diphosphate + uridylyl-[protein-PII] (the enzyme is involved in the cascade control of glutamine synthetase)
Substrates and products: UTP + [protein-PII] <=> diphosphate + uridylyl-[protein-PII]
Metals and ions: Mn2+
Activators (+): glutamine (5 mM, no effect at pH 8.6); glutamine (pH 7.6, enhances uridylyl removing activity at 0.5 mM)
Inhibitors (-): 3-phosphoglycerate (inhibits uridylyl removing activity); acetyl-CoA (inhibits uridylyl removing activity); ADP (inhibits uridylyl removing activity); AMP (inhibits uridylyl removing activity); ATP (inhibits uridylyl removing activity); CDP (inhibits uridylyl removing activity); CDP-glucose (inhibits uridylyl removing activity); CMP (inhibits uridylyl removing activity); CoA (inhibits uridylyl removing activity); CTP (inhibits uridylyl removing activity); D-fructose 1,6-diphosphate (inhibits uridylyl removing activity); dCMP (inhibits uridylyl removing activity); dUMP (inhibits uridylyl removing activity); GDP (inhibits uridylyl removing activity); GMP (inhibits uridylyl removing activity); GTP (inhibits uridylyl removing activity); IDP (inhibits uridylyl removing activity); IMP (inhibits uridylyl removing activity); ITP (inhibits uridylyl removing activity); NAD+ (inhibits uridylyl removing activity); NADH (inhibits uridylyl removing activity); NADP+ (inhibits uridylyl removing activity); NADPH (inhibits uridylyl removing activity); phosphoenolpyruvate (inhibits uridylyl removing activity); TDP (inhibits uridylyl removing activity); TMP (inhibits uridylyl removing activity); TTP (inhibits uridylyl removing activity); UDP (inhibits uridylyl removing activity); UDP-glucose (inhibits uridylyl removing activity); UMP (inhibits uridylyl removing activity); UTP (inhibits uridylyl removing activity)

van Heeswijk, W.C.; Rabenberg, M.; Westerhoff, H.V.; Kahn, D. The genes of the glutamine synthetase adenylylation cascade are not regulated by nitrogen in Escherichia coli (1993), Mol. Microbiol., 9, 443-457.
Organisms: Escherichia coli
Protein: glnD (P27249) (gene glnD)
Natural substrates and products: UTP + [protein-PII] -> diphosphate + uridylyl-[protein-PII] (the enzyme is constitutively expressed at a low level. The functioning of the glutamine synthetase adenylylation cascade is regulated by modulation of the activities of uridylyltransferase and adenylyltransferase, rather than by changes in the expression of their genes)
Substrates and products: UTP + [protein-PII] -> diphosphate + uridylyl-[protein-PII]
Cloning: gene glnD, DNA and amino acid sequence determination and analysis, chromosome mapping, overexpression and functional complementation in Escherichia coli strain DH5

Colonna-Romano, S.; Patriarca, E.J.; Amar, M.; Bernard, P.; Manco, G.; Lamberti, A.; Iaccarino, M.; Defez, R. Uridylylation of the PII protein in Rhizobium leguminosarum (1993), FEBS Lett., 330, 95-98.
Organisms: Rhizobium leguminosarum
Natural substrates and products: UTP + [protein-PII] -> diphosphate + uridylyl-[protein-PII] (the uridylylation of the PII protein is modulated by the intracellular glutamine/alpha-ketoglutarate ratio)
Substrates and products: UTP + [protein-PII] -> diphosphate + uridylyl-[protein-PII]

Atkinson, M.R.; Ninfa, A.J. Characterization of the GlnK protein of Escherichia coli (1999), Mol. Microbiol., 32, 301-313.
Organisms: Escherichia coli
Natural substrates and products: protein PII is predominantly a ATase regulator protein, while PII and GlnK protein both activate the phosphatase activity of NRII, GlnK protein controls the nitrogen assimilation via ATase in absence of protein PII; UTP + [protein-GlnK] => diphosphate + uridylyl-[protein-GlnK] (enzyme regulates the regulatory GlnK protein); UTP + [protein-PII] <=> diphosphate + uridylyl-[protein-PII] (the enzyme is involved in the cascade control of glutamine synthetase); UTP + [protein-PII] <=> diphosphate + uridylyl-[protein-PII] (enzyme regulates the adenylyltransferase, which itself regulates the glutamine synthetase by adenylylation and deadenylylation, via protein PII uridylylation and deuridylylation)
Substrates and products: UTP + [protein-GlnK] => diphosphate + uridylyl-[protein-GlnK] (regulatory protein); UTP + [protein-GlnK] => diphosphate + uridylyl-[protein-GlnK] (GlnK protein mutant Y51N is no substrate); UTP + [protein-GlnK] => diphosphate + uridylyl-[protein-GlnK] (very slow reverse reaction); UTP + [protein-GlnK] => diphosphate + uridylyl-[protein-GlnK] (GlnK protein wild-type and mutant R47W); UTP + [protein-PII] <=> diphosphate + uridylyl-[protein-PII]
Activators (+): 2-oxoglutarate (at low concentration, required for PII uridylylation)
Inhibitors (-): GlnK protein-UMP is a very poor inhibitor of protein PII-UMP deuridylylation
pH optimum: 7.5 (assay at)
Temperature optimum: 30 °C (assay at)

Jakoby, M.; Kramer, R.; Burkovski, A. Nitrogen regulation in Corynebacterium glutamicum: isolation of genes involved and biochemical characterization of corresponding proteins (1999), FEMS Microbiol. Lett., 173, 303-310.
Organisms: Corynebacterium glutamicum
Protein: glnD (Q9X706) (gene glnD within the isolated glnB gene cluster)
Natural substrates and products: UTP + [protein-PII] -> diphosphate + uridylyl-[protein-PII] (the enzyme acts as the primary nitrogen sensor in the nitrogen regulation system)
Substrates and products: UTP + [protein-PII] -> diphosphate + uridylyl-[protein-PII]
Variants: deletion mutants of glnD are unstable
Cloning: gene glnD, DNA sequence determination and analysis

Schlüter, A.; Nohlen, M.; Kramer, M.; Defez, R.; Priefer, U.B. The Rhizobium leguminosarum bv. viciae glnD gene, encoding a uridylyltransferase/uridylyl-removing enzyme, is expressed in the root nodule but is not essential for nitrogen fixation (2000), Microbiology, 146, 2987-2996.
Organisms: Rhizobium leguminosarum
Protein: glnD (Q9RAE4) (glnD (Q9RAE4): from root nodules of Vicia hirsuta; glnD (Q9RAE4): bv. viciae, constitutive gene glnD)
Natural substrates and products: UTP + [protein-PII] -> diphosphate + uridylyl-[protein-PII] (enzyme is not essential for nitrogen fixation of the host plant); UTP + [protein-PII] -> diphosphate + uridylyl-[protein-PII] (the enzyme acts as the primary nitrogen sensor in the nitrogen regulation system)
Substrates and products: UTP + [protein-PII] -> diphosphate + uridylyl-[protein-PII]
Source tissue: root nodule (enzyme expression)
Variants: mutant construction by transposon Tn5 insertion and by subcloning + double crossover for recombination, phenotype characterization. Mutants are unable to utilize nitrate, essential function of glnD since most mutations close to the 5'-end are lethal
Cloning: DNA and amino acid sequence determination and analysis, subcloning in Escherichia coli, recombination of mutant gene into genomic glnD region via double crossover, mutnat VF39-BB3 and VF39-BB1

Nolden, L.; Ngouoto-Nkili, C.E.; Bendt, A.K.; Kramer, R.; Burkovski, A. Sensing nitrogen limitation in Corynebacterium glutamicum: the role of glnK and glnD (2001), Mol. Microbiol., 42, 1281-1295.
Organisms: Corynebacterium glutamicum
Protein: glnD (Q9X706) (expression is upregulated upon nitrogen limitation)
Natural substrates and products: UTP + [protein-GlnK] -> diphosphate + uridylyl-[protein-GlnK] (uridylylation of GlnK protein is essential for the cell to respond to nitrogen limitation); UTP + [protein-PII] -> diphosphate + uridylyl-[protein-PII] (unlike in enterobacteria, the enzyme is not the primary nitrogen sensor, overexpression leads to derepression of nitrogen control); UTP + [protein-PII] -> diphosphate + uridylyl-[protein-PII] (signal transduction cascade model)
Substrates and products: UTP + [protein-GlnK] -> diphosphate + uridylyl-[protein-GlnK] (GlnK protein mutant Y51F is no substrate); UTP + [protein-PII] -> diphosphate + uridylyl-[protein-PII]
Variants: deletion mutant is impaired in its response to nitrogen shortage, mutant shows reduced growth rate in presence of limiting amounts of ammonium or urea, deletion also impairs the transcription of genes amtB and glnK within the same operon; a GlnKY51F protein mutant strain shows no enzyme expression, irrespective of the nitrogen status
Cloning: expression of glnD in a deficient mutant strain restores the constitutive enzyme, complementation; gene glnD, construction of chromosomal deletion mutant

Mutalik, V.K.; Shah, P.; Venkatesh, K.V. Allosteric interactions and bifunctionality make the response of glutamine synthetase cascade system of Escherichia coli robust and ultrasensitive (2003), J. Biol. Chem., 278, 26327-26332.
Organisms: Escherichia coli
Natural substrates and products: UTP + [protein-PII] <=> diphosphate + uridylyl-[protein-PII] (signal transduction cascade model); UTP + [protein-PII] <=> diphosphate + uridylyl-[protein-PII] (the enzyme is involved in the cascade control of glutamine synthetase); UTP + [protein-PII] <=> diphosphate + uridylyl-[protein-PII] (enzyme regulates the adenylyltransferase, which itself regulates the glutamine synthetase by adenylylation and deadenylylation, via protein PII uridylylation and deuridylylation)
Substrates and products: UTP + [protein-PII] <=> diphosphate + uridylyl-[protein-PII]
KM: steady state model for quantification of sensitivity of glutamine synthetase cascade regulation system system, kinetics

Colnaghi, R.; Rudnick, P.; He, L.; Green, A.; Yan, D.; Larson, E.; Kennedy, C. Lethality of glnD null mutations in Azotobacter vinelandii is suppressible by prevention of glutamine synthetase adenylylation (2001), Microbiology, 147, 1267-1276.
Organisms: Azotobacter vinelandii
Protein: gene glnD
Natural substrates and products: regulation; enzyme is required for the relief of NifL inhibition of NifA under N-limiting conditions; UTP + [protein-GlnK] <=> diphosphate + uridylyl-[protein-GlnK] (enzyme is pivotal in sensing intracellular levels of fixed nitrogen); UTP + [protein-PII] <=> diphosphate + uridylyl-[protein-PII] (enzyme is pivotal in sensing intracellular levels of fixed nitrogen)
Substrates and products: UTP + [protein-GlnK] <=> diphosphate + uridylyl-[protein-GlnK]; UTP + [protein-PII] <=> diphosphate + uridylyl-[protein-PII]
Variants: null glnD mutations are introduced into the genome, but can not be stably maintained unless a second mutation is present which results in deregulated glutamine synthetase, for example: spontaneous mutation MV71, probably in gene glnE, adenylyltransferase, and introduced mutation Y407F in gene glnA, glutamine synthetase, can stabilize the glnD null mutation

Zhang, Y.; Pohlmann, E.L.; Roberts, G.P. GlnD is essential for NifA activation, NtrB/NtrC-regulated gene expression, and posttranslational regulation of nitrogenase activity in the photosynthetic, nitrogen-fixing bacterium Rhodospirillum rubrum (2005), J. Bacteriol., 187, 1254-1265.
Organisms: Rhodospirillum rubrum
Natural substrates and products: UTP + [protein-PII] -> diphosphate + uridylyl-[protein-PII] (GlnD plays an important role in nitrogen assimilation and metabolism by reversibly regulating the modification of PII proteins, which in turn regulate a variety of other proteins. It is essential for NifA activation, NtrB/NtrC-regulated gene expression, and posttranslational regulation of nitrogenase activity)
Substrates and products: UTP + [protein-PII] -> diphosphate + uridylyl-[protein-PII]
Variants: mutation and complementation studies show that the uridylyltransferase activity of the bifunctional uridylyltransferase/uridylyl-removing enzyme GlnD is localized to the N-terminal region
Names used: GlnD (bifunctional uridylyltransferase/uridylyl-removing enzyme)

Jonsson, A.; Nordlund, S. In vitro studies of the uridylylation of the three PII protein paralogs from Rhodospirillum rubrum: the transferase activity of R. rubrum GlnD is regulated by alpha-ketoglutarate and divalent cations but not by glutamine (2007), J. Bacteriol., 189, 3471-3478.
Organisms: Rhodospirillum rubrum, Rhodospirillum rubrum S1
Protein: S1 [Rhodospirillum rubrum, Rhodospirillum rubrum S1]
Substrates and products: UTP + [protein-PII] <=> diphosphate + uridylyl-[protein-PII] (bifunctional uridylyltransferase/uridylyl-removing enzyme, in Rhodospirillum rubrum three PII proteins have been identified GlnB, GlnK and GlnJ, respectively, in this study it is shown that all three PII proteins are uridylylated, although the efficacy is dependent on the cation present, Mn2+ or Mg2+, respectively) [Rhodospirillum rubrum, Rhodospirillum rubrum S1]
Metals and ions: Mn2+ (highest degree of uridylylation at 3 mM MnCl2) [Rhodospirillum rubrum]
Activators (+): (S)-N-dansyl-Tyr-Val-alpha-hydroxyglycine (plays a central role in uridylylation reaction, its required concentration for maximal uridylylation depends on the present cation) [Rhodospirillum rubrum]; ATP (required for uridylylation) [Rhodospirillum rubrum]; L-glutamine (stimulates the deuridylylation reaction but in contrast to Escherichia coli glutamine has no effect on the uridylylation reaction) [Rhodospirillum rubrum]
Inhibitors (-): in contrast to Escherichia coli the uridylylation reaction is not inhibited by glutamine [Rhodospirillum rubrum]
Molecular weight: 105000 Da (deduced from the gene sequence) [Rhodospirillum rubrum]
pH optimum: 7.6 (assay at) [Rhodospirillum rubrum]
Temperature optimum: 30 °C (assay at) [Rhodospirillum rubrum]
Cloning: cloned in Escherichia coli strain RB 9040 [Rhodospirillum rubrum]
Purification: GlnD is expressed as a GST-fusion protein [Rhodospirillum rubrum]
Names used: GlnD [Rhodospirillum rubrum]; GlnD (the bifunctional uridylyltransferase/uridylyl-removing enzyme is coded by the glnD gene in Rhodospirillum rubrum) [Rhodospirillum rubrum]; uridylyltransferase enzyme [Rhodospirillum rubrum]

Bonatto, A.C.; Couto, G.H.; Souza, E.M.; Araujo, L.M.; Pedrosa, F.O.; Noindorf, L.; Benelli, E.M. Purification and characterization of the bifunctional uridylyltransferase and the signal transducing proteins GlnB and GlnK from Herbaspirillum seropedicae (2007), Protein Expr. Purif., 55, 293-299.
Organisms: Herbaspirillum seropedicae
Substrates and products: UTP + [protein-PII] <=> diphosphate + uridylyl-[protein-PII] (GlnD of Herbaspirillum seropedicae is overexpressed with the two PII proteins GlnK and GlnB. Results show that GlnD uridylylates GlnB and GlnK trimers producing the forms PII(UMP)1, PII(UMP)2 and PII(UMP)3. GlnB is more efficiently uridylylated than GlnK)
Metals and ions: K+ (uridylylation assay with 100 mM KCl); Mg2+ (uridylylation assay with 25 mM Mg2+)
Activators (+): 2-oxoglutarate (required compound, uridylylation assay with 5 mM 2-oxoglutarate); ATP (required compound, uridylylation assay with 0.2 mM ATP)
Inhibitors (-): glutamine (shows an inhibition of 65% of GlnB uridylylation and 70% of GlnK uridylylation)
pH optimum: 7.5 (assay at)
Cloning: expression in Echerichia coli RB9065lambdaDE3
Purification: GlnD is less soluble than the purified PII proteins GlnB or GlnK, to improve solubility of GlnD a special buffer is utilised (50 mM Tris-HCl, pH 7.0, 200 mM NaCl, 1 mM DTT) which produces 50% solubilization; protein is purified by anionic exchange chromatography (DEAE-Sepharose column) and gel chromatography (Agarose-Heparin column)
Names used: GlnD; uridylyltransferase

Araujo, L.M.; Huergo, L.F.; Invitti, A.L.; Gimenes, C.I.; Bonatto, A.C.; Monteiro, R.A.; Souza, E.M.; Pedrosa, F.O.; Chubatsu, L.S. Different responses of the GlnB and GlnZ proteins upon in vitro uridylylation by the Azospirillum brasilense GlnD protein (2008), Braz. J. Med. Biol. Res., 41, 289-294.
Organisms: Azospirillum brasilense
Protein: glnD (Q8RQD1)
Natural substrates and products: UTP + GlnB <=> diphosphate + uridylyl-GlnB; UTP + GlnZ <=> diphosphate + uridylyl-GlnZ
Metals and ions: NH4+ (uridylylation in response to the concentration of ammonium ions)
Activators (+): 2-oxoglutarate; ATP
Inhibitors (-): glutamine
pH optimum: 7.5 (in vitro uridylylation)
Temperature optimum: 30 °C (in vitro uridylylation)
Cloning: into the vector pET28a for expression in Escherichia coli cells
Purification: on a Hi-trap-chelating-Ni2+ column
Names used: GlnD; GlnD protein; uridylyl-removing enzyme; uridylyltransferase

Bonatto, A.C.; Souza, E.M.; Oliveira, M.A.; Monteiro, R.A.; Chubatsu, L.S.; Huergo, L.F.; Pedrosa, F.O. Uridylylation of Herbaspirillum seropedicae GlnB and GlnK proteins is differentially affected by ATP, ADP and 2-oxoglutarate in vitro (2012), Arch. Microbiol., 194, 643-652.
Organisms: Herbaspirillum seropedicae
Protein: glnD (D8IU13)
Substrates and products: UTP + GlnB -> diphosphate + uridylyl-GlnB; UTP + GlnK -> diphosphate + uridylyl-GlnK
Activators (+): 2-oxoglutarate (maximum uridylylation rates for both PII proteins GlnB and GlnK are observed in the presence of about 2 mM 2-oxoglutarate and 200500 microM ATP. Uridylylation of both GlnB and GlnK responds to 2-oxoglutarate levels, but only GlnB responds effectively to variation on ADP/ATP ratio); ADP (or ATP, absolutely required for in vitro uridylylation of PII proteins GlnB and GlnK. Maximum uridylylation rates for both proteins are observed in the presence of about 2 mM 2-oxoglutarate and 200-500 microM ATP. Uridylylation of both GlnB and GlnK responds to 2-oxoglutarate levels, but only GlnB responds effectively to variation on ADP/ATP ratio); AMP (may partially replace ATP or ADP); ATP (or ADP, absolutely required for in vitro uridylylation of PII proteins GlnB and GlnK. Maximum uridylylation rates for both proteins are observed in the presence of about 2 mM 2-oxoglutarate and 200-500 microM ATP. Uridylylation of both GlnB and GlnK responds to 2-oxoglutarate levels, but only GlnB responds effectively to variation on ADP/ATP ratio)
Names used: GlnD

Jiang, P.; Zhang, Y.; Atkinson, M.R.; Ninfa, A.J. The robustness of the Escherichia coli signal-transducing UTase/UR-PII covalent modification cycle to variation in the PII concentration requires very strong inhibition of the UTase activity of UTase/UR by glutamine (2012), Biochemistry, 51, 9032-9044.
Organisms: Escherichia coli
Inhibitors (-): glutamine (inhibition of uridylyltransferase activity)
Variants: the presence of a His tag does not alter PII substrate inhibition of the uridylyltransferase activity and has little effect on the level of the uridylyltransferase activity but results in a slight defect in uridylyl removing activity. At high PII substrate concentrations, glutamine inhibition of the uridylyltransferase activity is incomplete in the enzyme carrying a His tag. In the wild-type enzyme PII brings about substrate inhibition of the uridylyltransferase activity by binding to the central HD domain of the enzyme, and that addition of an N-terminal His tag results in an altered enzyme with subtle changes in the interactions between domains such that binding of PII to the HD domain interferes with glutamine regulation of the uridylyltransferase domain
Cloning: expression in Escherichia coli
Names used: uridylyltransferase/uridylyl-removing enzyme; UTase/UR

Zhang, Y.; Pohlmann, E.L.; Serate, J.; Conrad, M.C.; Roberts, G.P. Mutagenesis and functional characterization of the four domains of GlnD, a bifunctional nitrogen sensor protein (2010), J. Bacteriol., 192, 2711-2721.
Organisms: Escherichia coli, Rhodospirillum rubrum
Protein: bifunctional uridylyltransferase/uridylyl-removing enzyme [Escherichia coli]; glnD (Q2RNG2) (bifunctional uridylyltransferase/uridylyl-removing enzyme) [Rhodospirillum rubrum]
Substrates and products: UTP + GlnB <=> diphosphate + uridylyl-GlnB [Escherichia coli, Rhodospirillum rubrum]
Metals and ions: Mg2+ (or Mn2+, required. Enzyme shows more than 5fold higher uridylyl-removing activity in presence of Mn2+ than with Mg2+) [Escherichia coli]; Mn2+ (or Mn2+, required. Enzyme shows more than 5fold higher uridylyl-removing activity in presence of Mn2+ than with Mg2+) [Escherichia coli]
Variants: D107A (large decrease in activity) [Escherichia coli]; D107V (large decrease in activity) [Escherichia coli]; D107Y (large decrease in activity) [Escherichia coli]; G93L (large decrease in activity) [Escherichia coli]; G93V (large decrease in activity) [Escherichia coli]; G94L (large decrease in activity) [Escherichia coli]; G94V (large decrease in activity) [Escherichia coli]; H514A/D515A (large decrease in activity) [Escherichia coli]; H514Q/D515N (large decrease in activity) [Escherichia coli]; the uridylyl-removing activity is a property specifically of the central HD domain, substitutions in this domain eliminated uridylyl-removing activity, and a truncated protein lacking the N-terminal domain display uridylyl-removing activity. The deletion of C-terminal ACT domains has little effect on uridylyl-removing activity itself but eliminates the ability of glutamine to stimulate that activity. The deletion of C-terminal ACT domains also dramatically decreases uridylyltransferase activity under all conditions tested [Escherichia coli, Rhodospirillum rubrum]
Cloning: expression in Escherichia coli [Escherichia coli, Rhodospirillum rubrum]

Yurgel, S.N.; Rice, J.; Kahn, M.L. Nitrogen metabolism in Sinorhizobium meliloti-alfalfa symbiosis: dissecting the role of GlnD and PII proteins (2012), Mol. Plant Microbe Interact., 25, 355-362.
Organisms: Sinorhizobium meliloti
Protein: glnD (P56884)
Function: physiological function (the uridylyltransferase/uridylyl-cleavage enzyme GlnD has a role in free-living growth and in symbiotic nitrogen exchange that does not depend on its substrates, the PII proteins. An in-frame deletion mutationglnDsm2 mutation has severe defects in regulating free-living and symbiotic nitrogen metabolismcompared to the glnBglnK double-deletion strain lacking the substrates of GlnD. Data indicate that the GlnD uridylyltransferase is required for proper regulation of nitrogen exchange in symbiosis with the host plant but that the PII substrate proteins are not involved in this regulation or that the glnD-sm2 mutation disrupts some additional activity of GlnD)

Williams, K.J.; Bennett, M.H.; Barton, G.R.; Jenkins, V.A.; Robertson, B.D. Adenylylation of mycobacterial Glnk (PII) protein is induced by nitrogen limitation (2013), Tuberculosis, 93, 198-206.
Organisms: Mycobacterium tuberculosis, Mycobacterium tuberculosis H37Rv, Mycolicibacterium smegmatis, Mycolicibacterium smegmatis ATCC 700084
Protein: glnD (A0QV29) (putative) [Mycolicibacterium smegmatis, Mycolicibacterium smegmatis ATCC 700084]
Substrates and products: PII protein GlnK is adenylylated by GlnD in response to nitrogen limitation [Mycolicibacterium smegmatis, Mycolicibacterium smegmatis ATCC 700084]; PII protein GlnK is adenylylated by GlnD in response to nitrogen limitation. In contrast to Escherichia coli, GlnK adenylylation in Mycobyceterium tuberculosis does not regulate glutamine synthetase adenylylation, nor does it mediate the transcriptomic response to nitrogen limitation [Mycobacterium tuberculosis, Mycobacterium tuberculosis H37Rv]
Names used: GlnD [Mycobacterium tuberculosis, Mycolicibacterium smegmatis]

Emori, M.T.; Tomazini, L.F.; Souza, E.M.; Pedrosa, F.O.; Chubatsu, L.S.; Oliveira, M.A.S. The deuridylylation activity of Herbaspirillum seropedicae GlnD protein is regulated by the glutamine 2-oxoglutarate ratio (2018), Biochim. Biophys. Acta, 1866, 1216-1223 .
Organisms: Herbaspirillum seropedicae, Herbaspirillum seropedicae SmR1
Protein: glnD (D8IU13) [Herbaspirillum seropedicae, Herbaspirillum seropedicae SmR1]
Natural substrates and products: diphosphate + uridylyl-[protein-PII] <=> UTP + [protein-PII] [Herbaspirillum seropedicae, Herbaspirillum seropedicae SmR1]; UTP + [protein-PII] <=> diphosphate + uridylyl-[protein-PII] [Herbaspirillum seropedicae, Herbaspirillum seropedicae SmR1]
Substrates and products: diphosphate + uridylyl-[protein-PII GlnK] <=> UTP + [protein-PII GlnK] (substrate GlnK-UMP3, the enzyme acts on residue Tyr51 of GlnK) [Herbaspirillum seropedicae, Herbaspirillum seropedicae SmR1]; UTP + [protein-PII GlnK] <=> diphosphate + uridylyl-[protein-PII GlnK] (the enzyme acts on residue Tyr51 of GlnK) [Herbaspirillum seropedicae, Herbaspirillum seropedicae SmR1]
Metals and ions: Mn2+ (Mn2+ ions, and not Mg2+, are required for the [protein-PII]-UMP uridylyl-removing enzyme (UR) activity of enzyme GlnD) [Herbaspirillum seropedicae]
Activators (+): ATP (the wild-type GlnD shows maximum UR activity in the presence of ATP) [Herbaspirillum seropedicae]; glutamine (the presence of glutamine results in increased uridylyl-removing enzyme (UR) activity of GlnD (maximal activity at 2 mM), while it inhibits the uridylyl transferase (UTase) activity of GlnD) [Herbaspirillum seropedicae]; no activation of wild-type GlnD by ADP. Enzyme mutant GlnDDELTAACT is not affected by ADP or ATP [Herbaspirillum seropedicae]
Inhibitors (-): 2-oxoglutarate (2-OG, inhibits the UR activity of GlnD) [Herbaspirillum seropedicae]; EDTA [Herbaspirillum seropedicae]; glutamine (the presence of glutamine results in increased uridylyl-removing enzyme (UR) activity of GlnD, while it inhibits the uridylyl transferase (UTase) activity of GlnD) [Herbaspirillum seropedicae]; UTP (the higher the UTP concentration, the longer GlnK remains uridylylated with the wild-type enzyme, although not with GlnDDELTAACT mutant) [Herbaspirillum seropedicae]
Function: malfunction (the higher the UTP concentration, the longer GlnK remains uridylylated with the wild-type enzyme, while there is enough UTP, GlnDDELTAACT catalyzes the uridylylation/deuridylylation futile cycle, confirming the regulatory role of the ACT domain) [Herbaspirillum seropedicae]; metabolism (the PII proteins play an important role in this system by modulating the cellular metabolism through physical interaction with protein partners. Herbaspirillum seropedicae, a nitrogen-fixing bacterium, has two PII proteins paralogues, GlnB and GlnK. The interaction of Herbaspirillum seropedicae PII proteins with its targets is regulated by allosteric ligands and by reversible post-translational uridylylation. The interaction between PII proteins and its targets is regulated at two distinct levels: the allosteric binding of molecular effectors and the post-translational modification status. By controlling the post-translational state of PII proteins, the GlnD enzyme acts as a primary sensor of nitrogen in the cell. Regulatory role of the ACT domain) [Herbaspirillum seropedicae]; physiological function (control for PII interaction with target proteins involves the covalent modification of the T-loop, such as uridylylation, phosphorylation or adenylylation. The uridylylation of PII proteins occurs in a conserved residue of tyrosine (Tyr51) in the T-loop. Uridylylation of Tyr51 renders a T-loop more mobile in comparison with the unmodified protein. The PII uridylylation is catalyzed by the GlnD enzyme, which also catalyzes the removal of the uridylyl group from PII. The choice between uridylyl transferase (UTase) and the uridylyl-removing activities (UR) of GlnD is essential to the function of the Ntr system and is supposedly dependent on the in vivo fluctuation of key metabolites. The deuridylylation activity of Herbaspirillum seropedicae GlnD protein is regulated by the glutamine:2-oxoglutarate ratio. GlnD can sense the glutamine:2-oxoglutarate ratio. The ACT domains of GlnD are the protein sensor of environment clues of nitrogen availability. Regulatory role of the ACT domain) [Herbaspirillum seropedicae]
Variants: generation of enzyme mutant GlnDDELTAACT. The amplified sequence corresponds to the 1 to 1779 nucleotide according to the Herbaspirillum seropedicae SmRI glnD sequence. This sequence encodes the Herbaspirillum seropedicae GlnD, lacking the last 258 amino acid residues, which corresponds to the two ACT domains. The wild-type GlnD seems more sensible to nucleotides and Mn2+ than the truncated enzyme [Herbaspirillum seropedicae]
pH optimum: 7.5 (assay at) [Herbaspirillum seropedicae]
Temperature optimum: 37 °C (assay at) [Herbaspirillum seropedicae]
Cloning: gene glnD, cloning and recombinant expression of His-tagged wild-type and mutant enzyme in Escherichia coli strains TOP10 and BL21(lambdaDE3), respectively [Herbaspirillum seropedicae]
Names used: GlnD [Herbaspirillum seropedicae]; PII uridylyltransferase (UniProt) [Herbaspirillum seropedicae]; uridylyl transferase [Herbaspirillum seropedicae]; uridylyl-removing activity [Herbaspirillum seropedicae]; UTase [Herbaspirillum seropedicae]; [protein-PII]-UMP uridylyl-removing enzyme (UR, UniProt) [Herbaspirillum seropedicae]